The Cation-Chloride Cotransporter (CCC) Family (TC 2.A.30)

Transporter Classification Database family. Class 2: Electrochemical Potential-driven Transporters; subclass 2.A: Porters (uniporters, symporters, antiporters). Superfamily: APC Superfamily.

Members of the CCC family, found in animals, plants, fungi, archaea and bacteria, can catalyze NaCl/KCl symport, NaCl symport, or KCl symport depending on the system. The NaCl/KCl symporters are specifically inhibited by bumetanide while the NaCl symporters are specifically inhibited by thiazide. Most characterized CCC family proteins are from higher animals, but several have been identified in greeen algae, mosses, grasses, dicots and bacteria (Henderson et al. 2018). Homologues have been sequenced from Caenorhabditis elegans (worm), Saccharomyces cerevisiae (yeast) and Synechococcus sp. (blue green bacterium). These proteins show sequence similarity to members of the APC family (TC #2.A.3). CCC family proteins are usually large (between 1000 and 1200 amino acyl residues), and possess 12 putative transmembrane spanners flanked by large N-terminal and C-terminal hydrophilic domains. Henderson et al. 2018 have provided evidence for two phylogenetic clades which they called CCC1 and CCC2. CCC family members play critical roles in regulating cell volume, controlling ion absorption and secretion across epithelia, and maintaining intracellular chloride homeostasis. These transporters are primary targets for some of the most commonly prescribed drugs (Chew et al. 2019). CCCs may influence the polarity of GABA signalling in mouse hippocampal parvalbumin interneurons (Otsu et al. 2020). Acute intravenous NaCl and volume expansion reduces Sodium-Chloride Cotransporter abundance and phosphorylation in urinary extracellular vesicles (Wu et al. 2022).

Two splice variants of NKCC2 are identical except for a 23 aa membrane domain. They have different affinities for Na+, K+ and Cl-. This segment (residues 216-233 in NKCC2) were examined for ion selectivity. Residue 216 affects K+ binding while residue 220 only affects Na+ binding. These two sites are presumed to be adjacent to each other (Gagnon et al., 2005). Cation-chloride cotransporters (CCCs) play roles in setting the Cl- driving force in nerves (Düsterwald et al. 2018).

Each of the major types of CCC family members in mammals may differ in substrates transported. For example, of the four currently recognized KCl transporters, KCC1 and KCC4 both recognize KCl with similar affinities, but KCC1 exhibits anion selectivity: Cl- > SCN- = Br- > PO4-3 > I-, while KCl4 exhibits anion selectivity: Cl- > Br- > PO4-3 = I- > SCN-. Both are activated by cell swelling under hypotonic conditions (Mercado et al., 2000). These proteins may cotransport water (H2O) (Mollajew et al., 2010).

One member of the CCC family, the thiazide-sensitive NaCl cotransporter (NCC) of humans is involved in 5% of the filtered load of NaCl in the kidney. Mutations in NCC cause the recessive Gitelman syndrome. NCC is a dimer in the membrane (de Jong et al., 2003). It is regulated by RasGRP1 which mediates the PE induced suppression of NCC activity through the stimulation of the MAPK pathway (Ko et al., 2007). Potassium-chloride cotransporters KCC1 to KCC4 mediate the coupled export of potassium and chloride across the plasma membrane and play important roles in cell volume regulation, auditory system function, and gamma-aminobutyric acid (GABA) and glycine-mediated inhibitory neurotransmission. Xie et al. 2020 presented 2.9- to 3.6-Å resolution structures of full-length human KCC2, KCC3, and KCC4. All three KCCs adopt a similar overall architecture, a domain-swap dimeric assembly, and an inward-facing conformation. One unexpected N-terminal peptide binds at the cytosolic facing cavity and locks KCC2 and KCC4 in an autoinhibition state. The C-terminal domain (CTD) directly interacts with the N-terminal inhibitory peptide, and the relative motions between the CTD and the transmembrane domain suggest that CTD regulates KCCs' activities by adjusting the autoinhibitory effect. CCCs share a conserved structural scaffold that consists of a transmembrane transport domain followed by a cytoplasmic regulatory domain (Xie et al. 2020).

Warmuth et al. (2009) determined the x-ray structure of the C-terminal domain of a CCC from the archaeon Mehanosarcina acetivorans. It shows a novel fold of a regulatory domain, distantly related to universal stress proteins. The protein forms dimers in solution, consistent with the proposed dimeric organization of eukaryotic CCC transporters. SLC12 transporter cryo-EM structures confirm featires such as the presence of 12 transmembrane domains and the formation of a functional dimer as well as the presence of strategic salt bridges that explain why transporters are stabilized in specific conformations. Cryo-EM structures show similarities with other transport protein structures, especially regarding the position of the cations (Delpire 2025).

Cation-chloride cotransporters (CCCs) mediate the coupled, electroneutral symport of cations with chloride across the plasma membrane and are vital for cell volume regulation, salt reabsorption in the kidney, and γ-aminobutyric acid (GABA)-mediated modulation in neurons. Liu et al. 2019 presented cryo-EM structures of human potassium-chloride cotransporter KCC1 in potassium chloride or sodium chloride at 2.9- to 3.5-Å resolution. KCC1 exists as a dimer, with both extracellular and transmembrane domains involved in dimerization. The structural and functional analyses, along with computational studies, revealed one potassium site and two chloride sites in KCC1, which are all required for the ion transport activity. KCC1 adopts an inward-facing conformation, with the extracellular gate occluded. The KCC1 structures allowed the authors to model a potential ion transport mechanism in KCCs and provide a blueprint for drug design (Liu et al. 2019).

The generalized transport reaction for CCC family symporters is:

{Na+ + K+ + 2Cl-} (out) ⇌ {Na+ + K+ + 2Cl-} (in).

That for the NaCl and KCl symporters is:

{Na+ or K+ + Cl-} (out) ⇌ {Na+ or K+ + Cl-} (in).